Organism: Arabidopsis thaliana (Mouse-ear cress)

Member: Diacylglycerol O-acyltransferase 1, gene DGAT1 (At2g19450), UniProt Q9SLD2, EC 2.3.1.20
  an acyl-CoA + a 1,2-diacyl-sn-glycerol => a triacyl-sn-glycerol + CoA [RHEA:10868] PMID:11171171
  1,2-di-(9Z-octadecenoyl)-sn-glycerol + (9Z)-octadecenoyl-CoA => 1,2,3-tri-(9Z-octadecenoyl)-glycerol + CoA [RHEA:38219] PMID:10386579
  Regulation: Partially inhibited by niacin.
  Location: Plastid, chloroplast membrane; Multi-pass membrane protein. Endoplasmic reticulum membrane; Multi-pass membrane protein
  Function: Major contributor to triacylglycerol (TAG) synthesis and oil accumulation in seeds. Catalyzes the acylation of the sn-3 hydroxy group of sn-1,2-diacylglycerol using acyl-CoA (PubMed:10571850, PubMed:10580283, PubMed:10601854, PubMed:11402213, PubMed:12114588, PubMed:20040537, PubMed:20101470). Can use palmitoyl-CoA and oleoyl-CoA as substrates (PubMed:20101470). Can use oleoyl-CoA and linoleoyl-CoA as substrates. Has substrate preference for oleoyl-CoA compared to linoleoyl-CoA (PubMed:23770095). Has complementary functions with PDAT1 that are essential for triacylglycerol synthesis and normal development of both seeds and pollen (PubMed:20040537).
Member: Diacylglycerol O-acyltransferase 2, gene DGAT2 (At3g51520), UniProt Q9ASU1, EC 2.3.1.20
  an acyl-CoA + a 1,2-diacyl-sn-glycerol = a triacyl-sn-glycerol + CoA [RHEA:10868] PMID:23770095
  1,2-dihexanoyl-sn-glycerol + (9Z)-octadecenoyl-CoA => 1,2-dihexanoyl-3-(9Z-octadecenoyl)-sn-glycerol + CoA [RHEA:56540] PMID:23770095
  Location: Endoplasmic reticulum membrane; Multi-pass membrane protein. Lipid droplet
  Function: Involved in triacylglycerol (TAG) synthesis. Catalyzes the acylation of the sn-3 hydroxy group of sn-1,2-diacylglycerol using acyl-CoA (PubMed:23770095, PubMed:24663078). Can use oleoyl-CoA, linoleoyl-CoA and linolenoyl-CoA as substrates. Has substrate preference for linolenoyl-CoA or oleoyl-CoA compared to linoleoyl-CoA (PubMed:23770095).
Member: Diacylglycerol O-acyltransferase 3, gene DGAT3 (At1g48300), UniProt Q9C5W0, EC 2.3.1.20
  an acyl-CoA + a 1,2-diacyl-sn-glycerol = a triacyl-sn-glycerol + CoA [RHEA:10868] PMID:30467384, PMID:22760209
  Cofactors: [2Fe-2S] cluster
  Evidence for the pathway: curator inference
Member: Glycerol-3-phosphate acyltransferase 9, gene GPAT9 (At5g60620), UniProt Q8GWG0, EC 2.3.1.15
  sn-glycerol 3-phosphate + an acyl-CoA = a 1-acyl-sn-glycero-3-phosphate + CoA [RHEA:15325] PMID:26586834, PMID:27325892
  Location: Endoplasmic reticulum membrane; Multi-pass membrane protein
  Evidence for the pathway: experimental (PMID:26586834, PMID:27325892)
Member: Phospholipid:diacylglycerol acyltransferase 1, gene PDAT1 (At5g13640), UniProt Q9FNA9, EC 2.3.1.158
  a glycerophospholipid + a 1,2-diacyl-sn-glycerol = a monoacylglycerophospholipid + a triacyl-sn-glycerol [RHEA:14057]
  Location: Membrane; Single-pass membrane protein
Member: Wax ester synthase/diacylglycerol acyltransferase 1, gene WSD1 (At5g37300), UniProt Q93ZR6, EC 2.3.1.20, 2.3.1.75
  a long chain fatty alcohol + a fatty acyl-CoA = a long-chain alcohol wax ester + CoA [RHEA:38443] PMID:18621978
  an acyl-CoA + a 1,2-diacyl-sn-glycerol = a triacyl-sn-glycerol + CoA [RHEA:10868] PMID:18621978
  Location: Cell membrane; Single-pass membrane protein. Endoplasmic reticulum membrane; Single-pass membrane protein
  Function: Bifunctional wax ester synthase/diacylglycerol acyltransferase (PubMed:18621978). Involved in cuticular wax biosynthesis (PubMed:18621978, PubMed:30729606). Required to reduce leaf water loss, especially during drought (PubMed:30729606).
  Evidence for the pathway: experimental (PMID:18621978)
Member: Wax ester synthase/diacylglycerol acyltransferase 10, gene WSD10 (At5g53380), UniProt Q9FK04, EC 2.3.1.20, 2.3.1.75
  an acyl-CoA + a 1,2-diacyl-sn-glycerol = a triacyl-sn-glycerol + CoA [RHEA:10868]
  a long chain fatty alcohol + a fatty acyl-CoA = a long-chain alcohol wax ester + CoA [RHEA:38443]
  Location: Cell membrane; Single-pass membrane protein. Endoplasmic reticulum membrane; Single-pass membrane protein
  Evidence for the pathway: by similarity
Member: Wax ester synthase/diacylglycerol acyltransferase 11, gene WSD11 (At5g53390), UniProt Q5KS41, EC 2.3.1.20, 2.3.1.75
  an acyl-CoA + a 1,2-diacyl-sn-glycerol = a triacyl-sn-glycerol + CoA [RHEA:10868]
  a long chain fatty alcohol + a fatty acyl-CoA = a long-chain alcohol wax ester + CoA [RHEA:38443]
  Location: Cell membrane; Single-pass membrane protein. Endoplasmic reticulum membrane; Single-pass membrane protein
  Function: Bifunctional wax ester synthase/diacylglycerol acyltransferase (By similarity). Involved in cuticular wax biosynthesis (By similarity). Required for petals development, probably by mediating the production of fatty acids at the plasma membrane in the petal epidermis acting as lubricants that makes petal elongation smooth in narrow space between the sepals and the anthers inside floral buds (PubMed:23314942, PubMed:27135508).
  Evidence for the pathway: by similarity
Member: Wax ester synthase/diacylglycerol acyltransferase 2, gene WSD2 (At1g72110), UniProt Q9C7H4, EC 2.3.1.20, 2.3.1.75
  an acyl-CoA + a 1,2-diacyl-sn-glycerol = a triacyl-sn-glycerol + CoA [RHEA:10868]
  a long chain fatty alcohol + a fatty acyl-CoA = a long-chain alcohol wax ester + CoA [RHEA:38443]
  Location: Cell membrane; Single-pass membrane protein. Endoplasmic reticulum membrane; Single-pass membrane protein
  Function: Bifunctional wax ester synthase/diacylglycerol acyltransferase (By similarity). Involved in cuticular wax biosynthesis (By similarity).
  Evidence for the pathway: by similarity
Member: Wax ester synthase/diacylglycerol acyltransferase 3, gene WSD3 (At2g38995), UniProt F4IU14, EC 2.3.1.20, 2.3.1.75
  an acyl-CoA + a 1,2-diacyl-sn-glycerol = a triacyl-sn-glycerol + CoA [RHEA:10868]
  a long chain fatty alcohol + a fatty acyl-CoA = a long-chain alcohol wax ester + CoA [RHEA:38443]
  Location: Cell membrane; Single-pass membrane protein. Endoplasmic reticulum membrane; Single-pass membrane protein
  Evidence for the pathway: by similarity
Member: Wax ester synthase/diacylglycerol acyltransferase 4, gene WSD4 (At3g49190), UniProt Q9M3B3, EC 2.3.1.20, 2.3.1.75
  an acyl-CoA + a 1,2-diacyl-sn-glycerol = a triacyl-sn-glycerol + CoA [RHEA:10868]
  a long chain fatty alcohol + a fatty acyl-CoA = a long-chain alcohol wax ester + CoA [RHEA:38443]
  Location: Cell membrane; Single-pass membrane protein. Endoplasmic reticulum membrane; Single-pass membrane protein
  Evidence for the pathway: by similarity
Member: Wax ester synthase/diacylglycerol acyltransferase 5, gene WSD5 (At3g49200), UniProt Q9M3B2, EC 2.3.1.20, 2.3.1.75
  a long chain fatty alcohol + a fatty acyl-CoA = a long-chain alcohol wax ester + CoA [RHEA:38443]
  an acyl-CoA + a 1,2-diacyl-sn-glycerol = a triacyl-sn-glycerol + CoA [RHEA:10868]
  Location: Cell membrane; Single-pass membrane protein. Endoplasmic reticulum membrane; Single-pass membrane protein
  Evidence for the pathway: by similarity
Member: Wax ester synthase/diacylglycerol acyltransferase 6, gene WSD6 (At3g49210), UniProt Q9M3B1, EC 2.3.1.20, 2.3.1.75
  an acyl-CoA + a 1,2-diacyl-sn-glycerol = a triacyl-sn-glycerol + CoA [RHEA:10868]
  a long chain fatty alcohol + a fatty acyl-CoA = a long-chain alcohol wax ester + CoA [RHEA:38443] PMID:30729606
  Location: Cell membrane; Single-pass membrane protein. Endoplasmic reticulum membrane; Single-pass membrane protein. Golgi apparatus membrane; Single-pass membrane protein
  Function: Bifunctional wax ester synthase/diacylglycerol acyltransferase that uses acyl-CoAs with 16, 18 and 20 carbons as substrates, preferably in combination with 16:0ol alcohol (PubMed:30729606). Involved in cuticular wax biosynthesis (By similarity).
  Evidence for the pathway: by similarity
Member: Wax ester synthase/diacylglycerol acyltransferase 7, gene WSD7 (At5g12420), UniProt Q94CK0, EC 2.3.1.20, 2.3.1.75
  an acyl-CoA + a 1,2-diacyl-sn-glycerol = a triacyl-sn-glycerol + CoA [RHEA:10868]
  a long chain fatty alcohol + a fatty acyl-CoA = a long-chain alcohol wax ester + CoA [RHEA:38443] PMID:30729606
  Location: Cell membrane; Single-pass membrane protein. Endoplasmic reticulum membrane; Multi-pass membrane protein. Golgi apparatus membrane; Multi-pass membrane protein
  Evidence for the pathway: by similarity
Member: Wax ester synthase/diacylglycerol acyltransferase 8, gene WSD8 (At5g16350), UniProt Q9FFE8, EC 2.3.1.20, 2.3.1.75
  an acyl-CoA + a 1,2-diacyl-sn-glycerol = a triacyl-sn-glycerol + CoA [RHEA:10868]
  a long chain fatty alcohol + a fatty acyl-CoA = a long-chain alcohol wax ester + CoA [RHEA:38443]
  Location: Cell membrane; Single-pass membrane protein. Endoplasmic reticulum membrane; Single-pass membrane protein
  Evidence for the pathway: by similarity
Member: Wax ester synthase/diacylglycerol acyltransferase 9, gene WSD9 (At5g22490), UniProt Q9FK89, EC 2.3.1.20, 2.3.1.75
  an acyl-CoA + a 1,2-diacyl-sn-glycerol = a triacyl-sn-glycerol + CoA [RHEA:10868]
  a long chain fatty alcohol + a fatty acyl-CoA = a long-chain alcohol wax ester + CoA [RHEA:38443]
  Location: Cell membrane; Single-pass membrane protein. Endoplasmic reticulum membrane; Multi-pass membrane protein
  Evidence for the pathway: by similarity

Pathway: triacylglycerol biosynthesis (glycerolipid metabolism) in Arabidopsis thaliana (Mouse-ear cress).
